Caption: Intestinal toxicity induced by oxaliplatin chemotherapy is driven by CD8+ T cell-derived IFNγ, which activates the IDO1 pathway in myeloid cells and elevates L-kynurenine levels. This surge in L-kynurenine causes gut dysbiosis (loss of L. johnsonii), which ultimately activates the TNFα/JNK signaling cascade, resulting in epithelial cell apoptosis and intestinal damage
Paper: Kynurenine mediates the chemotherapy-induced intestinal toxicity through modulation of gut microbiota. Hongyu Xie, et al. Nat Commun. 2026;17(NA). PMC12953885, F9
Pathway figure: Mechanism: the L-kynurenine–myeloid cell–microbiota axis driving chemotherapy-induced intestinal toxicity
